Ttc28 (MGI:MGI:2140873)
Organism: Mus musculus
Type: Gene Ontology causal activity model

Annotated activities:
- Ttc28 acts causally upstream of or within regulation of mitotic cell cycle [PMID 23036704]
Other statements:
- Ttc28 (located in centrosome) [PMID 23036704]
- Ttc28 (located in midbody) [PMID 23036704]
- Ttc28 (located in mitotic spindle midzone) [PMID 23036704]
- Ttc28 (located in mitotic spindle pole) [PMID 23036704]
- Ttc28 (located in mitotic spindle) [PMID 23036704]